sdc4 (ZFIN:ZDB-GENE-061111-1)
Organism: Danio rerio
Type: Gene Ontology causal activity model

Annotated activities:
- sdc4 acts causally upstream of or within neuronal stem cell division [PMID 27143125]
- sdc4 acts causally upstream of or within cell migration [PMID 18753130]
- sdc4 acts causally upstream of or within stress fiber assembly [PMID 18753130]
- sdc4 acts causally upstream of or within cell adhesion [PMID 16936286]
- sdc4 acts causally upstream of or within cell adhesion mediated by integrin [PMID 18753130]
- sdc4 acts causally upstream of or within wound healing [PMID 18753130]
- sdc4 acts causally upstream of or within epiboly involved in gastrulation with mouth forming second [PMID 22399807]
- sdc4 has phosphatidylinositol-4,5-bisphosphate binding [PMID 18753130]
Other statements:
- sdc4 (located in focal adhesion) [PMID 18753130]